Ortholog: oncostatin M
KEGG ortholog K05418
Symbol: OSM

Pathways:
* Cytokine-cytokine receptor interaction (map04060)
* PI3K-Akt signaling pathway (map04151)
* JAK-STAT signaling pathway (map04630)

Functional classification:
* KEGG Orthology (KO) > Brite Hierarchies > Protein families: signaling and cellular processes > Cytokines and neuropeptides
* Cytokines and neuropeptides > Cytokines > CSF and other factors

Genes in model organisms:
* Homo sapiens (human): OSM
* Mus musculus (house mouse): Osm
* Rattus norvegicus (rat): Osm

Cross-references:
* GO: 0005147

References:
* Okaya A et al. Oncostatin M inhibits proliferation of rat oval cells, OC15-5, inducing differentiation into hepatocytes. Am J Pathol 166:709-19 (2005) doi:10.1016/S0002-9440(10)62292-4
* White UA and Stephens JM. The gp130 receptor cytokine family: regulators of adipocyte development and function. Curr Pharm Des 17:340-6 (2011) doi:10.2174/138161211795164202
